Proposed metabolic pathway of quercetin by rat colonic microflora
In vitro catabolism of quercetin by human fecal bacteria and the antioxidant capacity of its catabolites. Xichun Peng, et al. Food Nutr Res. 2014;58:10.3402/fnr.v58.23406. PMC3991839, Fig. 5

Proposed metabolic pathway of quercetin by rat colonic microflora. The totally squared metabolites are not detected. From Serra et al. ().
